Enzyme: afsK
Species: Streptomyces coelicolor
Database: iPTMnet
Note: the organism is that of the substrates

Substrates (phosphorylation sites) (1):
- afsK: S71 (UniProt); T168 (UniProt); PMID 16629414
